Level of organisation: Individual
Component: process abnormal reproductive system development (MP:0003936), object reproductive organ (UBERON:0003133), action increased
Upstream events: Plasma estradiol, increased
Taxa (evidence): Vertebrates (moderate)
Life stages: Juvenile (moderate), Adult, reproductively mature (moderate)
Sex: Unspecific (high)

Name: Precocious puberty
Key event 2415, AOP-Wiki

Part of:
- Activation, estrogen receptor alpha leads to precocious puberty via increased kisspeptin release (AOP 639, as adverse outcome)

How it works:
Puberty occurs when reproductive organs mature and hormone levels are altered to transform an individual into capable of reproduction (for review McCormick et al. 2017). Puberty is a process that all vertebrate species undergo in order to become sexually mature, but has been mainly studied in mammals (Ball and Wade 2013). In rodent females, puberty includes the onset of the estrus cycle (for review see Miller and Takahashi 2014; Swift et al. 2024). Precocious puberty occurs when stressors accelerate the process of sexual maturation, with associated physiological and hormone changes.

How it is measured or detected:
Puberty is generally assessed by physiological changes in an individual. In rodents vaginal opening in females and balanopreputial separation (separation of the foreskin from penis) in males are often used as visual indicators of onset of puberty (e.g. Engelbregt et al. 2001). In birds there can be species-specific changes such as feather plumage, eye color, skull ossification, feather wear, and eye color (Mueller and Weise 1996; Cucco and Malacarne 2000). Size (body weight or length) is generally a better predictor of maturity than age in reptiles (Ball and Wade 2013; Marn and Kooijman 2022), amphibians (Ryser 1996; Morrison and Hero 2003), and fish (Ryu et al. 2013; Espigares et al. 2015), with a threshold minimum size for reproduction. Determining an individual has mature ova or sperm or changes in hormone levels from baseline (i.e. gonadotropins, testosterone, estradiol) are more invasive but alternative assessment methods, with development of mature ova or sperm ultimately a more direct assessment of the onset of puberty.

Taxonomic applicability:
Life Stage: Adult, reproductively mature, juveniles undergoing reproductive maturation.
Sex: Applies to both males and females as both sexes undergo reproductive maturation.
Taxonomic: Primarily studied in laboratory rodents and humans. Plausible for most mammals and vertebrates due to shared reproductive physiology and hormones.

References:
Ball GF, Wade J. 2013. The value of comparative approaches to our understanding of puberty as illustrated by investigations in birds and reptiles. Hormones and Behavior 64(2): 211-214.
Cucco M, Malacarne G. 2000. Delayed maturation in passerine birds: an examination of plumage effects and some indications of a related effect in song. Ethology Ecology and Evolution 12: 291-308.
Engelbregt MJ, van Weissenbruch MM, Popp-Snijders C, Lips P, Delemarre-van de Waal HA. 2001. Body mass index, body composition, and leptin at onset of puberty in male and female rats after intrauterine growth retardation and after early postnatal food restriction. Pediatric Research 50(4): 474-478.
Espigares F, Rocha A, Moles G, Gomez A, Carrillo M, Zanuy S. 2015. New insights into the factors mediating the onset of puberty in sea bass. General and Comparative Endocrinology 224: 176-185.
Marn N, Kooijman SALM. 2022. The comparative energetics of the turtles and crocodiles. Ecology and Evolution 12(6): e8996.
McCormick CM, Green MR, Simone JJ. 2017. Translational relevance of rodent models of hypothalamic-pituitary-adrenal function and stressors in adolescence. Neurobiology of Stress 6: 31-43.
Miller, BH and Takahashi, J. 2014. Central circadian control of female reproductive function. Frontiers in Endocrinology 4(1): 195.
Morrison, C, Hero, J-M. 2003. Geographic variation in life-history characteristics of amphibians: a review. Journal of Animal Ecology 72: 270–279.
Mueller, WP, Weise, CM 1996. An assessment of age determination methods for captured passerine birds. Field Station Bulletin 29(1): 21-27.
Organisation for Economic Co-operation and Development. 2025. Test No. 443: Extended One-Generation Reproductive Toxicity Study, OECD Guidelines for the Testing of Chemicals, Section 4, OECD Publishing, Paris. https:// https://www.oecd.org/en/publications/test-no-443-extended-one-generation-reproductive-toxicity-study_9789264185371-en.html (retrieved 11 Dec 2025)
Ryser, J. 1996. Comparative life histories of a low- and a high-elevation population of the common frog Rana temporaria. Amphibia–Reptilia 17: 183–195.
Ryu YW, Hur SW, Hur SP, Lee CH, Lim BS, Lee YD. 2013. Characterization of Pubertal Development Phases in Female Longtooth Grouper, Epinephelus bruneus via Classification of Bodyweight. Development and Reproduction 17(1): 55-62.
Swift, KM, Gary, NC, and Urbanczyk, PJ. 2024. On the basis of sex and sleep: the influence of the estrous cycle and sex on sleep-wake behavior. Frontiers in Neuroscience 18:1426189.
U.S. Environmental Protection Agency. 1998. Health Effects Test Guidelines OPPTS 870.3800 Reproduction and Fertility Effects. https://ntp.niehs.nih.gov/sites/default/files/iccvam/suppdocs/feddocs/epa/epa_870_3800.pdf (retrieved 24 December 2025)
U.S. Environmental Protection Agency. 2011. Pubertal Development and Thyroid Function in Intact Juvenile/Peripubertal Female Rats Assay OCSPP Guideline 890.1450 https://www.epa.gov/sites/default/files/2015-07/documents/final_890.1450_female_pubertal_assay_sep_8.24.11.pdf (retrieved 24 December 2025)
NOTE: Italics indicate edits from John Frisch March 2026. A full list of updates can be found in the Change Log on the View History page.